# 5,6-EET hydrolase
KEGG reaction R07111

Equation
5,6-EET + H2O <=> 5,6-DHET

Compounds
- H2O (C00001, H2O)
- 5,6-EET (C14768, C20H32O3)
- 5,6-DHET (C14772, C20H34O4)

Substrate-product pairs
- 5,6-EET / 5,6-DHET (RC01757)

Pathways
- Arachidonic acid metabolism (map00590)
- Metabolic pathways (map01100)

Enzymes
- 4.2.1.65 3-cyanoalanine hydratase (EC 3.3.2.10)

Orthologs
- soluble epoxide hydrolase / lipid-phosphate phosphatase (EPHX2, K08726): human EPHX2
